Crkl: innate immunity interactions
Curated in InnateDB. Organism: Mus musculus.

Crkl physically interacts with Socs3 (physical interaction). coimmunoprecipitation, fibroblast, embryonic fibroblast cell line, PMID 15173187